Protein lipoylation via endogenous pathway in Rhizobium meliloti (strain 1021) (Ensifer meliloti) (Sinorhizobium meliloti)

Class: Protein modification

Sub-pathway: protein N(6)-(lipoyl)lysine from octanoyl-[acyl-carrier-protein]
Step 1 of 2: Octanoyltransferase, gene lipB (R01396), UniProt Q92QD5, EC 2.3.1.181
  octanoyl-[ACP] + L-lysyl-[protein] = N(6)-octanoyl-L-lysyl-[protein] + holo-[ACP] + H(+) [RHEA:17665]
  Location: Cytoplasm
  Function: Catalyzes the transfer of endogenously produced octanoic acid from octanoyl-acyl-carrier-protein onto the lipoyl domains of lipoate-dependent enzymes. Lipoyl-ACP can also act as a substrate although octanoyl-ACP is likely to be the physiological substrate.
  Evidence for the pathway: by sequence model
Step 2 of 2: Lipoyl synthase, gene lipA (R01452), UniProt Q92Q94, EC 2.8.1.8
  [[Fe-S] cluster scaffold protein carrying a second [4Fe-4S](2+) cluster] + N(6)-octanoyl-L-lysyl-[protein] + 2 oxidized [2Fe-2S]-[ferredoxin] + 2 S-adenosyl-L-methionine + 4 H(+) = [[Fe-S] cluster scaffold protein] + N(6)-[(R)-dihydrolipoyl]-L-lysyl-[protein] + 4 Fe(3+) + 2 hydrogen sulfide + 2 5'-deoxyadenosine + 2 L-methionine + 2 reduced [2Fe-2S]-[ferredoxin] [RHEA:16585]
  Cofactors: [4Fe-4S] cluster
  Location: Cytoplasm
  Evidence for the pathway: by sequence model
